PGN-induced miR-132 and miR-212 in TLR signaling
Regulation of TLR2-mediated tolerance and cross-tolerance through IRAK4 modulation by miR-132/-212. Md A Nahid, et al. J Immunol. ;190(3):1250-1263. PMC3552145, F10

PGN-induced miR-132 and miR-212 in TLR signaling. (A–B) A schematic summary of PGN-mediated induction of miR-132 and miR-212 targeting IRAK4 in tolerized and untolerized THP-1 monocytes. (C) LPS, PGN, and flagellin from bacterial infection bind to their respective TLRs and activate the MyD88-dependent pathway. This eventually leads to gene transcription with the production of TNF-α and other cytokines. The MyD88 pathway leads to activation of NF-kB and production of miR-146a whereas activation of CREB leads to miR-132/-212 production. miR-132/-212 targets IRAK4 whereas miR-146a targets IRAK2/1 and TRAF6. IRAK4 and IRAK2/1 are critical components of the myddosome which is in turn critical for activation of the MyD88-dependent pathway.

Possible Homo sapiens genes, matched automatically to the figure's text: IRAK4, TLR1, TLR2, TLR5, TLR4, TLR6, CD14, MYD88, IRAK2, IRAK1, TRAF6
